Organism: Coxiella burnetii (strain CbuG_Q212) (Coxiella burnetii (strain Q212))

Member: Beta-ketoacyl-[acyl-carrier-protein] synthase III, gene fabH (CbuG_1520), UniProt B6J1I6, EC 2.3.1.180
  malonyl-[ACP] + acetyl-CoA + H(+) = 3-oxobutanoyl-[ACP] + CO2 + CoA [RHEA:12080]
  Location: Cytoplasm
  Evidence for the pathway: by sequence model
Member: Enoyl-[acyl-carrier-protein] reductase [NADH], gene fabV (CbuG_1738), UniProt B6J235, EC 1.3.1.9
  a 2,3-saturated acyl-[ACP] + NAD(+) = a (2E)-enoyl-[ACP] + NADH + H(+) [RHEA:10240]
  Evidence for the pathway: by sequence model

Pathway: fatty acid biosynthesis (lipid metabolism) in Coxiella burnetii (strain CbuG_Q212) (Coxiella burnetii (strain Q212)).
